RHEA:30735: inositol-phosphate phosphatase

Enzyme classification: EC 3.1.3.25, inositol-phosphate phosphatase
Equation: 1D-myo-inositol 4-phosphate + H2O = myo-inositol + phosphate
Participants:
- 1D-myo-inositol 4-phosphate [1D-myo-inositol 4-phosphate(2−)]: CHEBI:58469; formula C6H11O9P, charge -2; SMILES O=P([O-])([O-])O[C@H]1[C@H](O)[C@@H](O)[C@H](O)[C@H](O)[C@@H]1O
- H2O [water]: CHEBI:15377; formula H2O, charge 0; SMILES O
- myo-inositol: CHEBI:17268; formula C6H12O6, charge 0; SMILES O[C@H]1[C@H](O)[C@@H](O)[C@H](O)[C@@H](O)[C@H]1O
- phosphate [hydrogenphosphate]: CHEBI:43474; formula HO4P, charge -2; SMILES O=P([O-])([O-])O
Reaction SMILES (left to right): O=P([O-])([O-])O[C@H]1[C@H](O)[C@@H](O)[C@H](O)[C@H](O)[C@@H]1O.[H]O[H]>>O[C@H]1[C@H](O)[C@@H](O)[C@H](O)[C@@H](O)[C@H]1O.O=P([O-])([O-])O
Status: approved, chemically balanced.
Gene Ontology function: GO:0052833 inositol monophosphate 4-phosphatase activity
Cross-references: Reactome R-HSA-1855211.4; MetaCyc RXN-10952; KEGG R01186
Specific form of: a myo-inositol phosphate + H2O = myo-inositol + phosphate (RHEA:24056)

Enzymes curated in Swiss-Prot (9 proteins, 7 organisms):
- Homo sapiens (Human): IMPA2, Inositol monophosphatase 2 (O14732; physiological direction left-to-right; experimental; PMID:17068342); IMPA1, Inositol monophosphatase 1 (P29218; physiological direction left-to-right; experimental; PMID:17068342)
- Bos taurus (Bovine): IMPA1, Inositol monophosphatase 1 (P20456; physiological direction left-to-right; by similarity)
- Mus musculus (Mouse): Impa1, Inositol monophosphatase 1 (O55023; physiological direction left-to-right; by similarity); Impa2, Inositol monophosphatase 2 (Q91UZ5; physiological direction left-to-right; by similarity)
- Pongo abelii (Sumatran orangutan) (Pongo pygmaeus abelii): IMPA1, Inositol monophosphatase 1 (Q5R4X0; physiological direction left-to-right; by similarity)
- Rattus norvegicus (Rat): Impa1, Inositol monophosphatase 1 (P97697; physiological direction left-to-right; by similarity)
- Sus scrofa (Pig): IMPA1, Inositol monophosphatase 1 (O77591; physiological direction left-to-right; by similarity)
- Xenopus laevis (African clawed frog): impa1, Inositol monophosphatase 1 (P29219; physiological direction left-to-right; by similarity)

Literature: PMID:2833231, PMID:9322233, PMID:4290245
